Pathway figure: The degranulatory signaling cascade of RBL‐2H3 (adapted from refs
Paper: Polymer‐Coated Metal‐Oxide Nanoparticles Inhibit IgE Receptor Binding, Cellular Signaling, and Degranulation in a Mast Cell‐like Cell Line. Van A. Ortega, et al. Adv Sci (Weinh). 2015 Nov;2(11):1500104. PMC5115347, Figure 1
Text mining of the figure suggests these Homo sapiens genes: LAT, LYN, SYK

Caption: Schematic representation of the degranulatory signaling cascade of RBL‐2H3 (adapted from refs. and). Degranulation occurs when FcεRI are cross‐linked by antigen‐bound IgE, resulting in the recruitment of tyrosine kinases, tyrosine‐protein kinase (LYN) and spleen tyrosine kinase (SYK) to the transmembrane immunoreceptor tyrosine‐based activation motif (ITAMs) of the receptor. This results in the phosphorylation of tyrosines within the transmembrane adaptor molecule Linker for Activation of T cells (LAT) that coordinates the downstream signaling of multiple cytosolic adaptor molecules, including, GRB2‐related adaptor protein (GADS), SH2‐domain‐containing leukocyte protein of 76 kDa (SLP76), among others not shown for simplicity. As well, the exchange factor, VAV and the signaling enzyme, Phospholipase Cγ1 (PLCγ), which regulates calcium mobilization and activation of Protein Kinase C (PKC), mediate the exocytosis of degranulatory products, such as β‐hexosaminidase. VAV also activates the RAS‐MAPK (ERK) pathway, which stimulates the production of transcription factors that generate cytokines and contributes to degranulation. Two experiments were designed to test the effects of NP exposures on various components of the degranulatory pathway. Experiment 1 was designed to test the effects of NP‐exposed RBL‐2H3 cells degranulation by measuring: 1. IgE binding FcεRI (Figure a,c,e), 2. MAPK ERK phosphorylation (Figure a,c,e), and 3. Exocytosis of degranulatory products (i.e., β‐hexosaminidase) (Figure a,c,e). Experiment 2 tested the effects of NP‐exposed IgE antibodies on identical endpoints of the degranulatory pathway as were measured in Experiment 1 (i.e., Figures , , b,d,f).
